GSDMA: innate immunity interactions
Curated in InnateDB. Organism: Homo sapiens.

LMO1 physically associates with GSDMA promoter (physical association). chromatin immunoprecipitation assay, gastric cancer cell line, PMID 17471240
LMO1 physically associates with GSDMA promoter (physical association). electrophoretic mobility shift assay, gastric cancer cell line, PMID 17471240
RUNX3 physically associates with GSDMA promoter (physical association; RUNX3 DNA). electrophoretic mobility shift assay, gastric cancer cell line, PMID 17471240
SUZ12 physically associates with GSDMA (physical association). anti bait coimmunoprecipitation, epithelial cell, prostate gland, PMID 24457600